pip4k2aa (ZFIN:ZDB-GENE-080721-18)
Organism: Danio rerio
Type: Gene Ontology causal activity model

Annotated activities:
- pip4k2aa has 1-phosphatidylinositol-4-phosphate 5-kinase activity [PMID 23542014]
- pip4k2aa acts causally upstream of or within regulation of muscle organ development [PMID 25866244]
Other statements:
- pip4k2aa has no recorded location [GO_REF:0000015]